# UTP-A complex
Type: complex
Organism: Homo sapiens
Identifier: SIGNOR-C587
Members: NOL11, WDR75, UTP15, HEATR1, WDR43, UTP4

Targets:
1. UTP-A complex (complex) up-regulates the activity of UTP-B complex (complex) by binding. PMID 29414516
2. UTP-A complex (complex) up-regulates the quantity of ribosomal RNA (small molecule) by binding. PMID 29414516